An enzyme

## Reaction
- feruloyl-polysaccharide + H2O = ferulate + polysaccharide

## Reactions in KEGG
- Feruloyl-polysaccharide + H2O <=> Ferulate + Polysaccharide (R07292)

## Substrates
- feruloyl-polysaccharide; H2O

## Products
- ferulate; polysaccharide

The enzyme described above: feruloyl esterase
EC 3.1.1.73
Class: Hydrolases > Acting on ester bonds > Carboxylic-ester hydrolases
Systematic name: 4-hydroxy-3-methoxycinnamoyl-sugar hydrolase
Also called: ferulic acid esterase; hydroxycinnamoyl esterase; hemicellulase accessory enzyme; FAE-III; cinnamoyl ester hydrolase; FAEA; cinnAE; FAE-I; FAE-II

## Comment
- Catalyses the hydrolysis of the 4-hydroxy-3-methoxycinnamoyl (feruloyl) group from an esterified sugar, which is usually arabinose in "natural" substrates. p-Nitrophenol acetate and methyl ferulate are poorer substrates. All microbial ferulate esterases are secreted into the culture medium. They are sometimes called hemicellulase accessory enzymes, since they help xylanases and pectinases to break down plant cell wall hemicellulose.

## Orthologs
- feruloyl esterase (FAEB, K09252)
- feruloyl esterase (FAEA, K21016)

## History
- EC 3.1.1.73 created 2000

## References
- Faulds CB and Williamson G. The purification and characterization of 4-hydroxy-3-methoxycinnamic (ferulic) acid esterase from Streptomyces olivochromogenes. J Gen Microbiol 137:2339-45 (1991) PMID:1663152
- Faulds CB and Williamson G. Purification and characterisation of a ferulic acid esterase (FAE-III) from Aspergillus niger. Specificity for the phenolic moiety and binding to microcrystalline cellulose. Microbiology 140:779-787 (1994)
- Kroon PA et al. Purification and characterization of a novel esterase induced by growth of Aspergillus niger on sugar-beet pulp. Biotechnol Appl Biochem 23 ( Pt 3):255-62 (1996) PMID:8679110
- de Vries RP et al. The faeA genes from Aspergillus niger and Aspergillus tubingensis encode ferulic acid esterases involved in degradation of complex cell wall polysaccharides. Appl Environ Microbiol 63:4638-44 (1997) PMID:9406381
- Castanares A et al. Purification and properties of a feruloyl/p-coumaroyl esterase from the fungus Penicillium pinophilum. Enzyme Microbiol Technol 14:875-884 (1992)
